Bap1: innate immunity interactions
Curated in InnateDB. Organism: Mus musculus.

- Complex of 291 interactors (physical association; G3bp1 rna, Mug1 rna, Sepsecs rna, Kif24 rna, Rtn3 rna, Tmem210 rna, Bpifb5 rna, Bcas1 rna, Mamld1 rna, 4933411K16Rik rna, Mfge8 rna, Tead3 rna, Cope rna, P4htm rna, Dnttip1 rna, Rab11fip2 rna, Dnajc10 rna, Src rna, Fbxo28 rna, Fstl4 rna, Mrpl15 rna, Zc3h10 rna, Mob3b rna, Mt4 rna, Bdkrb1 rna, Hmox1 rna, 6030452D12Rik rna, Ubr3 rna, Ikbke rna, Ctnna1 rna, Dcaf7 rna, Kndc1 rna, Camk1g rna, Dcaf5 rna, Hira rna, Ranbp2 rna, Kpnb1 rna, Mink1 rna, BC025446 rna, 1700019G17Rik rna, Ddx17 rna, Taar9 rna, Pgf rna, Mapk8ip2 rna, Rps2 rna, Slc25a4 rna, Chid1 rna, Slc25a1 rna, Pycrl rna, Tmprss3 rna, Gm6460 rna, Draxin rna, Tnxb rna, Fus rna, Rangap1 rna, Stk17b rna, Gtpbp6 rna, Fgfr4 rna, Miox rna, 2310061C15Rik rna, Tnrc6c rna, Nlrc5 rna, Epn1 rna, Dlst rna, Neu1 rna, Asb13 rna, Rere rna, Luc7l2 rna, Srsf1 rna, Ccnc rna, Ebf4 rna, Chd4 rna, Mknk2 rna, Hadh rna, Scarf2 rna, 2310036O22Rik rna, Acsf2 rna, Cxcr4 rna, Ddi2 rna, Mtch2 rna, Zfp692 rna, Ifngr2 rna, March6 rna, Rundc3a rna, Snhg3 rna, Kpna2 rna, Sox15 rna, BC005537 rna, Hdac10 rna, Pcsk7 rna, Npm3 rna, Pfkl rna, Gabarap rna, Serpina10 rna, Ddx51 rna, Sdk2 rna, Csnk1g2 rna, Pi4ka rna, Rnf115 rna, Sumo3 rna, Gnpat rna, Masp2 rna, Tbrg4 rna, Vamp2 rna, Sdf2l1 rna, Alg9 rna, Cth rna, Parvg rna, Tssk5 rna, Sh3rf1 rna, Zranb2 rna, Sec24c rna, Recql5 rna, Psmd6 rna, Parl rna, Rsl24d1 rna, Rnf5 rna, Mdn1 rna, Rab4b rna, Rexo1 rna, Thumpd3 rna, Atp13a2 rna, Pou2af1 rna, Timm23 rna, Chd3 rna, Tmbim6 rna, Ifrd2 rna, Srsf5 rna, Gnas rna, Smg5 rna, Hnrnpab rna, Mal rna, Pex19 rna, Srpr rna, Rnf4 rna, Olfr1163 rna, Traf2 rna, Bap1 rna, Aspa rna, Shisa5 rna, Acaca rna, Ddx50 rna, Olfr684 rna, Rbx1 rna, Coq6 rna, Dtnb rna, Eif4g1 rna, Morc2a rna, Opn5 rna, Anapc2 rna, Lrrc33 rna, Rabggtb rna, Pdia6 rna, Tcf3 rna, Glt8d1 rna, Wdr61 rna, Inhbb rna, Adnp2 rna, Ilf3 rna, Ubp1 rna, Ranbp3 rna, R3hdm1 rna, Mcm7 rna, Xrn2 rna, Hiat1 rna, Mcm4 rna, Pa2g4 rna, P2rx4 rna, Dand5 rna, Slc29a1 rna, Elovl1 rna, Ccna2 rna, Rbm38 rna, Dtymk rna, Appbp2 rna, ORF61 rna, Mef2d rna, Mkrn1 rna, Tkt rna, Ddx49 rna, Dgkz rna, Amy1 rna, Nat10 rna, Ankzf1 rna, Cabin1 rna, Ptp4a2 rna, Lactb2 rna, Pml rna, Imp3 rna, Polr2d rna, Bst2 rna, Emd rna, 2010204K13Rik rna, D4Wsu53e rna, Lrrc71 rna, Rcl1 rna, Arhgap23 rna, Ahcy rna, Bhlhe40 rna, Cyb5r1 rna, Bag3 rna, Ivns1abp rna, Lphn1 rna, Ak2 rna, Spcs3 rna, Tug1 rna, Nedd8 rna, B4galt1 rna, Pitpnm2 rna, 2410001C21Rik rna, Actc1 rna, Rasal1 rna, Rnf123 rna, TDPOZ1 rna, 1300001I01Rik rna, Xrcc6bp1 rna, Rer1 rna, Cyb5b rna, Pcnp rna, Stmn1 rna, Nup62 rna, Gna11 rna, Ncapd2 rna, Dpp7 rna, Vipas39 rna, Arfgap1 rna, Cd72 rna, Mll2 rna, Klhdc2 rna, Mll3 rna, Rmnd1 rna, 2810008D09Rik rna, Wdr77 rna, Slc35c2 rna, Tlk2 rna, Pdcd6 rna, Irf3 rna, Rgl2 rna, Rrnad1 rna, Clk1 rna, BC005624 rna, Zcchc17 rna, Fermt3 rna, Dync1li1 rna, Ing4 rna, Ace rna, Mettl22 rna, Tef rna, Dnaja3 rna, Pafah1b3 rna, Pdcd11 rna, Atp2a1 rna, Sall1 rna, Ctsa rna, Atg4d rna, Rbm6 rna, Slc25a12 rna, Psmb7 rna, Dctn2 rna, Ino80 rna, Chtop rna, Fbxl3 rna, Bmi1 rna, Csnk1d rna, Arl1 rna, Clcn4-2 rna, Tuba3a rna, Oxct1 rna, Trim25 rna, Tbc1d23 rna, Pnp rna, Mbtd1 rna, Trim11 rna, Akt3 rna, Kif1c rna, Prpsap1 rna, Smap2 rna, Larp1 rna, Olfr456 rna, Supt4h1 rna, Spata2 rna, Uhrf1bp1l rna, Sae1 rna). rna immunoprecipitation, B cell, spleen, PMID 23553835